Hydroxyphenyl Butanone Induces Cell Cycle Arrest through Inhibition of GSK3B in Colorectal Cancer
Hydroxyphenyl Butanone Induces Cell Cycle Arrest through Inhibition of GSK3β in Colorectal Cancer. Songyan Zhang, et al. Biomed Res Int. 2021;2021:9981815. PMC8272657, F4

Effect of chemical extracts of raspberry plants on the Wnt pathway.
